Curated chemical-gene interactions, Comparative Toxicogenomics Database
Organism: Gallus gallus

Interactions in context:
- the compound inhibits the reaction [[6-fluorotestosterone co-treated with Norgestrel] binds to and results in increased activity of AR protein] (PMID 33049310)
- the compound binds to and results in increased activity of ESR1 protein (PMID 33049310)

Compound: Fenitrothion (MeSH D005278)
